Organism: Homo sapiens
Modification: alkylation

Substrates and sites (the sources may list a subunit or partner of the modifying enzyme):
- EIF5A: Lys50 [HPRD; PMID 10229683, 12562768, 12788913]

Enzyme: DHPS
Protein name: Deoxyhypusine synthase